Decreased, Aromatase (Cyp19a1) mRNA
Key event 800, AOP-Wiki

Level of organisation: Cellular
Cell type: granulosa cell
Component: process aromatase activity (GO:0070330), object aromatase isoform 1 (PR:000038849), action decreased
Component: process aromatase activity (GO:0070330), object aromatase (PR:000006100), action decreased
Upstream events: Increased, HIF-1 heterodimer
Downstream events: Reduction, 17beta-estradiol synthesis by ovarian granulosa cells
Taxa (evidence): Danio rerio (high)

Part of:
- Prolyl hydroxylase inhibition leading to reproductive dysfunction via increased HIF1 heterodimer formation (AOP 122, as key event)
- Unknown MIE leading to reproductive dysfunction via increased HIF-1alpha transcription (AOP 123, as key event)